Regulated entity: TRIM43
Type: protein
Organism: Homo sapiens
Identifier: Q96BQ3
Protein name: Tripartite motif-containing protein 43

Curated causal relations that act on it:
Ub:E2 (complex: E2 conjugating enzyme, Ubiquitin) up-regulates the activity of TRIM43 by ubiquitination.
  Evidence (PMID 34199813; Homo sapiens): The ubiquitination process is mediated sequentially by three classes of enzymes consisting of a Ub-activating enzyme E1, a Ub-conjugating enzyme E2, and a Ub ligase E3. Ub is first activated by E1 in an adenosine 5′-triphosphate (ATP)-dependent manner t